Reaction: H2O + Thymidine 3',5'-bisphosphate <-> Phosphate + Thiamine monophosphate (SABIO-RK)

Chromobacterium violaceum: 3',5'-nucleoside bisphosphate phosphatase (EC 3.1.3.97), CV_1693 (Q7NXD4). Source: Prospecting for unannotated enzymes: discovery of a 3',5'-nucleotide bisphosphate phosphatase within the amidohydrolase superfamily (PMID 24401123).
  H2O + Thymidine 3',5'-bisphosphate => Phosphate + Thiamine monophosphate; pH 7.5, 30 °C; Km(Thymidine 3',5'-bisphosphate) 9.3e-06 ± 1e-06 M, kcat/Km(Thymidine 3',5'-bisphosphate) 3.6e+05 ± 4e+04 M^-1 s^-1, kcat 3.3 ± 0.1 s^-1